5,7-Dibromoindole-3-carbonitrile
KEGG compound C23197
Also called: 5,7-Dibromo-1H-indole-3-carbonitrile

Properties
Formula: C9H4Br2N2
Exact mass: 297.8741
Mol weight: 299.95

Reactions
5,7-Dibromo-L-tryptophan + Oxygen <=> 5,7-Dibromoindole-3-carbonitrile + Glycolate + H2O (R13747)
5,7-Dibromoindole-3-carbonitrile + 2,3,5-Tribromoindole <=> Aetokthonotoxin (R13748)

Pathways
Biosynthesis of various other secondary metabolites (map00997)
Metabolic pathways (map01100)
Biosynthesis of secondary metabolites (map01110)

Modules
Aetokthonotoxin biosynthesis, tryptophan => aetokthonotoxin (M01073)

Cross-references
PubChem: 530846644
